Pathophysiology of diabetic neuropathy
Neuroinflammation and Oxidative Stress in Diabetic Neuropathy: Futuristic Strategies Based on These Targets. Reddemma Sandireddy, et al. Int J Endocrinol. 2014;2014:674987. PMC4021687, F1

Pathophysiology of diabetic neuropathy. Hyperglycemia activates numerous metabolic pathways like polyol pathway, protein kinase c (PKC) pathway, advanced glycation end products (AGE) pathway, and hexosamine pathway. All these pathways are known to integrate through hyperglycemia mediated mitochondrial ROS production. Oxidative stress and these classical pathways in combination activate transcription factors such as nuclear factor kappa enhancer of B cells (NF-κB) and speciality protein-1 (SP-1), resulting in neuroinflammation and vascular impairment. Further, these pathways combined with dysfunctional mitochondria mediated apoptosis or bioenergetic depletion can lead to neuronal damage lading to DN. Poly-ADP ribose polymerase (PARP) mediated NADH/ATP depletion can lead to neuronal dysfunction due to failure of various energy dependent processes in neurons. (ERK: extracellular related kinase, IL-6: interleukin-6, iNOS: inducible nitric oxide synthase, COX-2: cyclooxygenase-2, TGF-β: transforming growth factor-β, and PAI-1: plasminogen activator inhibitor-1.)
